Pentose phosphate pathway in Rhodopseudomonas palustris (strain TIE-1)

Class: Carbohydrate degradation

Sub-pathway: D-ribose 5-phosphate from D-ribulose 5-phosphate (non-oxidative stage)
Step 1 of 1: Ribose-5-phosphate isomerase A, gene rpiA (Rpal_2194), UniProt B3QCR0, EC 5.3.1.6
  aldehydo-D-ribose 5-phosphate = D-ribulose 5-phosphate [RHEA:14657]
  Evidence for the pathway: by sequence model
